Pathway: galactose metabolism
Organism: Salmonella paratyphi A (strain ATCC 9150 / SARB42)

Class: Carbohydrate metabolism

Member: Galactokinase, gene galK (SPA1978), UniProt Q5PG77, EC 2.7.1.6
  alpha-D-galactose + ATP = alpha-D-galactose 1-phosphate + ADP + H(+) [RHEA:13553]
  Location: Cytoplasm
  Evidence for the pathway: by sequence model
